Organism: Yersinia enterocolitica serotype O:8 / biotype 1B (strain NCTC 13174 / 8081)

Member: Chitooligosaccharide deacetylase, gene chbG (YE0972), UniProt A1JKF8, EC 3.5.1.105
  N,N'-diacetylchitobiose + H2O = N-acetyl-beta-D-glucosaminyl-(1->4)-D-glucosamine + acetate [RHEA:27469]
  diacetylchitobiose-6'-phosphate + H2O = N'-monoacetylchitobiose-6'-phosphate + acetate [RHEA:35083]
  Cofactors: Mg(2+)
  Location: Cytoplasm
  Evidence for the pathway: by sequence model

Pathway: chitin degradation (glycan degradation) in Yersinia enterocolitica serotype O:8 / biotype 1B (strain NCTC 13174 / 8081).
